Pathway: L-valine biosynthesis
Organism: Salmonella schwarzengrund (strain CVM19633)

Class: Amino-acid biosynthesis

Sub-pathway: L-valine from pyruvate
Step 2 of 4: Ketol-acid reductoisomerase (NADP(+)), gene ilvC (SeSA_A4119), UniProt B4TNS6, EC 1.1.1.86
  (2R)-2,3-dihydroxy-3-methylbutanoate + NADP(+) = (2S)-2-acetolactate + NADPH + H(+) [RHEA:22068]
  (2R,3R)-2,3-dihydroxy-3-methylpentanoate + NADP(+) = (S)-2-ethyl-2-hydroxy-3-oxobutanoate + NADPH + H(+) [RHEA:13493]
  Cofactors: Mg(2+)
  Function: Involved in the biosynthesis of branched-chain amino acids (BCAA). Catalyzes an alkyl-migration followed by a ketol-acid reduction of (S)-2-acetolactate (S2AL) to yield (R)-2,3-dihydroxy-isovalerate. In the isomerase reaction, S2AL is rearranged via a Mg-dependent methyl migration to produce 3-hydroxy-3-methyl-2-ketobutyrate (HMKB). In the reductase reaction, this 2-ketoacid undergoes a metal-dependent reduction by NADPH to yield (R)-2,3-dihydroxy-isovalerate.
  Evidence for the pathway: by sequence model
Step 3 of 4: Dihydroxy-acid dehydratase, gene ilvD (SeSA_A4114), UniProt B4TNS1, EC 4.2.1.9
  (2R)-2,3-dihydroxy-3-methylbutanoate => 3-methyl-2-oxobutanoate + H2O [RHEA:24809]
  (2R,3R)-2,3-dihydroxy-3-methylpentanoate => (S)-3-methyl-2-oxopentanoate + H2O [RHEA:27694]
  Cofactors: [2Fe-2S] cluster, Mg(2+)
  Evidence for the pathway: by sequence model
